AP (A-purynic A-pyrimidinic sites)
Signalling relations curated in SPIKE. Organism: Homo sapiens.
A-purynic A-pyrimidinic sites in DNA

Upstream: POLL activates (+) AP [Burma 2006, PMID 16822724]
Upstream: APLF activates (+) the regulation of SSB by AP by mrna stability, acting on AP [Kanno 2007, PMID 17396150]
Upstream: TDG activates (+) AP by physical interaction [Wilkinson 2010, PMID 20462400]
Upstream: Damaged DNA bases activates (+) AP by indirect [Maynard 2009, PMID 18978338]
Upstream: APEX1 activates (+) the regulation of SSB by AP, acting on AP [Fung 2005, PMID 15694346]
Upstream: APEX2 activates (+) the regulation of SSB by AP, acting on AP [Ide 2003, PMID 12573260]
Downstream: AP activates (+) SSB [McCullough 1999, PMID 10872450]
Interacts with: Damage processing [PMID 10872450]